# Piroxicam (JP19/USP/INN)
KEGG drug D00127
Also called: Feldene (TN)

Properties
- Formula: C15H13N3O4S
- Exact mass: 331.0627
- Mol weight: 331.35

Efficacy
- Analgesic, Anti-inflammatory, Antirheumatic, COX inhibitor

Diseases
- Rheumatoid arthritis

Targets
- PTGS1 (COX1)
- PTGS2 (COX2)

Pathways of the targets
- Arachidonic acid metabolism (hsa00590)

Metabolism
- Enzyme: CYP2C9

Class
- Anti-inflammatory
- DG01504  Nonsteroidal anti-inflammatory drug (NSAID)
- DG01910  Anti-inflammatory drug, oxicams
- Metabolizing enzyme substrate
- DG01642  CYP2C9 substrate

Classification
- Anatomical Therapeutic Chemical (ATC) classification > M MUSCULO-SKELETAL SYSTEM > M01 ANTIINFLAMMATORY AND ANTIRHEUMATIC PRODUCTS > M01A ANTIINFLAMMATORY AND ANTIRHEUMATIC PRODUCTS, NON-STEROIDS > M01AC Oxicams > M01AC01 Piroxicam
- Anatomical Therapeutic Chemical (ATC) classification > M MUSCULO-SKELETAL SYSTEM > M02 TOPICAL PRODUCTS FOR JOINT AND MUSCULAR PAIN > M02A TOPICAL PRODUCTS FOR JOINT AND MUSCULAR PAIN > M02AA Antiinflammatory preparations, non-steroids for topical use > M02AA07 Piroxicam
- Anatomical Therapeutic Chemical (ATC) classification > S SENSORY ORGANS > S01 OPHTHALMOLOGICALS > S01B ANTIINFLAMMATORY AGENTS > S01BC Antiinflammatory agents, non-steroids > S01BC06 Piroxicam
- USP drug classification > Analgesics > Nonsteroidal Anti-inflammatory Drugs > Piroxicam
- Therapeutic category of drugs in Japan > 1  Agents affecting nervous system and sensory organs > 11  Agents affecting central nervous system > 114  Antipyretics and analgesics, anti-inflammatory agents > 1149  Others
- Therapeutic category of drugs in Japan > 2  Agents affecting individual organs > 26  Epidermides > 264  Analgesics, anti-itchings, astringents, anti-inflammatory agents > 2649  Others
- Classification of Japanese OTC drugs > Agents for integumentary system > 57 Analgesic, antipruritic, astringent, and anti-inflammatory remedies (incl. gel patches)
- Risk category of Japanese OTC drugs > Second-class OTC drugs > Inorganic and organic chemicals > Piroxicam
- Drug groups > Anti-inflammatory > DG01504  Nonsteroidal anti-inflammatory drug (NSAID) > DG01910  Anti-inflammatory drug, oxicams > DG00752  Piroxicam
- Drug groups > Metabolizing enzyme substrate > DG01642  CYP2C9 substrate > DG00752  Piroxicam
- Target-based classification of drugs > Enzymes > Oxidoreductases (EC1) > Prostaglandin synthase > PTGS1 (COX1)
- Target-based classification of drugs > Enzymes > Oxidoreductases (EC1) > Prostaglandin synthase > PTGS2 (COX2)
- Drugs listed in the Japanese Pharmacopoeia > Chemicals
- Drug metabolizing enzymes and transporters [br08309.html] > Drug metabolizing enzymes
- Pharmacogenomic biomarkers [br08341.html] > Polymorphisms and mutations affecting drug response
- Prodrugs [br08324.html]
- Rx-to-OTC switch list in Japan [br08314.html]

Comment
- Oxicams
- Same as: C01608
- Therapeutic category: 1149 2649
- ATC code: M01AC01 M02AA07 S01BC06
- Chemical structure group: DG00752
- Product (DG00752): D00127<US>

Cross-references
- CAS: 36322-90-4
- PubChem: 7847195
- ChEBI: 8249
- LigandBox: D00127
- J-GLOBAL: J3.498C
